Ortholog: LuxR family transcriptional regulator, quorum-sensing system regulator CviR
KEGG ortholog K20334
Symbol: cviR

[Pathways]
  Quorum sensing (map02024)

[Functional classification]
  KEGG Orthology (KO) > Brite Hierarchies > Protein families: genetic information processing > Transcription factors
  Transcription factors > Prokaryotic type > Helix-turn-helix > LuxR family

[Cross-references]
  COG: COG2197

[References]
  Stauff DL and Bassler BL. Quorum sensing in Chromobacterium violaceum: DNA recognition and gene regulation by the CviR receptor. J Bacteriol 193:3871-8 (2011) doi:10.1128/JB.05125-11
